Possible Homo sapiens genes, matched automatically to the figure's text: APP, TRPV1, FAAH, IL1B, S100B, GFAP

Caption: Effect of cannabidiol (CBD) in Parkinson's disease and Alzheimer' disease (AD). CBD antagonizes the action of cannabinoid receptors (CB1, CB2) acting as a reverse agonist and negative allosteric modulator of both receptors. CBD also inhibits fatty acid amide hydrolase (FAAH), resulting in increased levels of endocannabinoids (ECs). ECs activate the anti-oxidant and anti-inflammatory effects that are partially mediated by the actions of the CBD of transient receptor potential cation channel subfamily V member 1 (TRPV1) [1]. CBD binds the peroxisome proliferator-activated receptors (PPARs), antagonizes the action of nuclear factor kappa-light-chain-enhancer of activated B cells (NFkB), and reduces the expression of proinflammatory enzymes such as inducible nitric oxide synthases (iNOS), cyclooxygenase-2 (COX-2), and proinflammatory cytokines [2]. Activation of PPARγ by modulating the expression of proinflammatory mediators such as nitric oxide (NO), tumor necrosis factor α (TNF-α), interleukin 1β (IL-1β), interleukin 6 (IL-6), iNOS, and COX-2 [3]. The CBD downregulates the β- and γ-secretase genes leading to a reduction in amyloid-β (Aβ) production [4]. CBD is able to reduce the oxidative stress (OS) through the attenuation of mitochondrial dysregulation and reactive oxygen species (ROS) generation or by the decrease of the expression of several ROS generating nicotinamide adenine dinucleotide phosphate (NADPH) oxidase isoforms [5]. The stimulation of transient receptor potential vanilloid-1 (TRPV1) by CBD can activate phosphoinositide 3-kinases/protein kinase B (PI3K/Akt) signaling, which in turn inhibits glycogen synthase kinase 3 β (GSK-3β) by phosphorylation of Ser9, thus reducing tau phosphorylation [6]. CBD reduces the activity of p-GSK-3β, the active phosphorylated form of GSK3-β, and causes an increase in the Wnt/β-catenin pathway. The activation of this pathway can protect against OS and Aβ neurotoxicity in AD [7].
Paper: From Cannabis sativa to Cannabidiol: Promising Therapeutic Candidate for the Treatment of Neurodegenerative Diseases. Tommaso Cassano, et al. Front Pharmacol. 2020;11:124. PMC7069528, F1
Pathway figure: Effect of cannabidiol (CBD) in Parkinson's disease and Alzheimer' disease (AD)
